MNXR191775: Fe(III)dicitrate exchange

Reaction: Fe(III)dicitrate (MNXM1107801) [side 1] = Fe(III)dicitrate (MNXM1107801) [side 2]
Mass and charge balanced. Transport between compartments.
Compounds:
- Fe(III)dicitrate (MNXM1107801; biggM:fe3dcit), C12H22FeO14, charge 0, SMILES OC1CC2(O)CC(O)O[Fe]34(O1)(OC(O)CC(O)(CC(O)O3)C(O)O4)OC2O

The same reaction in each source database:
- BiGG EX_fe3dcit_e (Fe(III)dicitrate exchange): Fe(III)dicitrate [model boundary] = Fe(III)dicitrate [extracellular]
- ModelSEED rxn28597 (RXN0-1684.ce; RXN0-1684.cp): Fe(III)dicitrate [outside] = Fe(III)dicitrate [inside]
- ModelSEED rxn28598 (RXN0-1684.cp; RXN0-1684.ce): Fe(III)dicitrate [outside] = Fe(III)dicitrate [inside]
